Pathway figure: Transcriptional regulation of INK4/ARF locus by cis and trans mechanisms
Paper: Transcriptional regulation of INK4/ARF locus by cis and trans mechanisms. Umer Farooq, et al. Front Cell Dev Biol. 2022;10:948351. PMC9500187, F2
Automatic matches of the figure's words to Homo sapiens gene names (unchecked): MDM2, CDK6, CDK4
Automatic matches of the figure's words to Mus musculus gene names (unchecked): Mdm2, di, Cdk6, Cdk4

Caption: The INK4/ARF cell cycle regulatory network. (A) The p53-MDM2 pathway is controlled by the upstream effector protein p14ARF. By establishing a complex with MDM2, p14ARF permits p53 to activate its transcriptional targets. MDM2 ubiquitinates p53, which mediates proteasomal degradation in normal conditions. However, when MDM2 interacts with p14ARF, NoLS of MDM2 is exposed, resulting in MDM2 sequestration in the nucleolus. MDM2 sequestration prevents degradation of p53, allowing it to activate its transcriptional targets and arrest the cell cycle in the G1 phase. (B) The retinoblastoma pathway is regulated by p16INK4a and p15INK4b. E2F is a transcription factor that activates genes involved in the transition from G1 to M phase. Rb inhibits this function of E2F by establishing a complex with it. Under normal conditions, the cyclin D-CDK4/6 complex phosphorylates Rb. Phosphorylated Rb doesn't engage with E2F, as a result, E2F binds to target genes to activate them. Once expressed, p16INK4a/p15INK4b inhibits cyclin D-CDK4/6 complex formation, keeping Rb hypophosphorylated. Hypophosphorylated Rb forms a complex with E2F, inhibiting its transcriptional activity.
